ARHGAP5: pathway-derived functional interactions
Reactome functional interaction network. Organism: Homo sapiens.

ARHGAP5 acts on [activation, catalysis] RHOA.
ARHGAP5 acts on [activation] CLTA, CLTB, COPA, HRAS, KDELR2, KDELR3, PKN1, ROCK1.
ARHGAP5 acts on [catalysis] RHOB, RHOC.
ARHGAP5 acts on and is acted on by [activation] RAC1.
ARHGAP5 is acted on by [activation] ARHGEF1, CACNA1A, DKFZP686N1969, TRIO, VAV1.
ARHGAP5 is functionally linked, without direction, to [same complex, shared input] RND1, RND2, RND3.